Category: Lysosphingolipid/lysophosphatidic acid/EDG 
Organism: Homo sapiens
Source: HPMR, subsubclass

Members (11):
- BUD31, CNR1, CNR2, GPR45, HEXIM1, LPAR2, LPAR3, S1PR2, S1PR3, S1PR4, S1PR5